Organism: Syntrophomonas wolfei subsp. wolfei (strain DSM 2245B / Goettingen)

Sub-pathway: D-glyceraldehyde 3-phosphate and beta-D-fructose 6-phosphate from D-ribose 5-phosphate and D-xylulose 5-phosphate (non-oxidative stage)
Step 2 of 3: Transaldolase, gene tal (Swol_2410), UniProt Q0AUA5, EC 2.2.1.2
  D-sedoheptulose 7-phosphate + D-glyceraldehyde 3-phosphate = D-erythrose 4-phosphate + beta-D-fructose 6-phosphate [RHEA:17053]
  Location: Cytoplasm
  Function: Transaldolase involved in the non-oxidative phase in the pentose phosphate pathway. Catalyzes the reversible conversion of sedoheptulose-7-phosphate and D-glyceraldehyde 3-phosphate into erythrose-4-phosphate and beta-D-fructose 6-phosphate. Transaldolase is important for the balance of metabolites in the pentose-phosphate pathway.
  Evidence for the pathway: by sequence model

Pathway: pentose phosphate pathway (carbohydrate degradation) in Syntrophomonas wolfei subsp. wolfei (strain DSM 2245B / Goettingen).
